MAF: innate immunity interactions
Curated in InnateDB. Organism: Homo sapiens.

GATA3 physically associates with the MAF gene (physical association; MAF DNA). chromatin immunoprecipitation assay, T-helper 1 cell, peripheral blood, PMID 23232398
GATA3 physically associates with the MAF gene (physical association; MAF DNA). chromatin immunoprecipitation assay, T-helper 2 cell, peripheral blood, PMID 23232398
STAT5A physically associates with MAF promoter (physical association; MAF DNA). chromatin immunoprecipitation assay, CD4-positive, alpha-beta T cell, peripheral blood mononuclear cell, PMID 21876034
STAT5B physically associates with MAF promoter (physical association; MAF DNA). chromatin immunoprecipitation assay, CD4-positive, alpha-beta T cell, peripheral blood mononuclear cell, PMID 21876034
TBX21 (T-bet) physically associates with the MAF gene (physical association; MAF DNA). chromatin immunoprecipitation assay, T-helper 1 cell, peripheral blood, PMID 23232398